Pathway figure: Anti-cancer mechanisms of leeks and their active compounds
Paper: Functional Perspective of Leeks: Active Components, Health Benefits and Action Mechanisms. Tiantian Xie, et al. Foods. 2023 Sep;12(17). PMC10486880, F4
Automatic matches of the figure's words to Homo sapiens gene names (unchecked): ATG5, ATG7, MTOR, BAX

Caption: The anti-cancer mechanisms of leeks and their active compounds. Allicin or quercetin isolated from Allium extract exerts its anti-cancer effects mainly through the following pathways: activating apoptosis and autophagy mediated by AMPK/mTOR and PI3K/Akt/mTOR signaling pathways, changing the expressions of Bax/Bcl-2, releasing cytochrome c from mitochondria and increasing cleaved Caspase 9 and Caspase 3, thus promoting the apoptosis of cancer cells. Inhibition of mTOR can significantly promote the expressions of Atg 5, Atg 7, Beclin1 and LC3B, which can promote the autophagy of cancer cells
